# N-Ethylglycocyamine
KEGG compound C02852

Properties
- Formula: C8H17NO5
- Exact mass: 207.1107
- Mol weight: 207.2243

Cross-references
- PubChem: 5790
- ChEBI: 7268
- NIKKAJI: J2.740.222D
